Olfr1037 (MGI:MGI:3030871)
Organism: Mus musculus
Type: Gene Ontology causal activity model

Annotated activities:
- Or8u10 acts causally upstream of or within G protein-coupled receptor signaling pathway [PMID 14611657]
- Or8u10 acts causally upstream of or within sensory perception of smell [PMID 14611657]
- Or8u10 has olfactory receptor activity [PMID 14611657]
Other statements:
- Or8u10 (located in membrane) [PMID 14611657]